Regulon: NF-YB2 regulon (part 3 of 4)
Species: Arabidopsis thaliana
Database: PlantRegMap
Regulator gene: AT5G47640, nuclear factor Y, subunit B2

- Tic22-III (AT3G23710), Tic22-like family protein: ChIP-seq (seedling)
- AT3G23740, uncharacterized protein: ChIP-seq (seedling)
- TOPII (AT3G23890), topoisomerase II: ChIP-seq (seedling)
- AT3G24068, Plant self-incompatibility protein S1 family: ChIP-seq (seedling)
- AT3G24070, Zinc knuckle (CCHC-type) family protein: ChIP-seq (seedling)
- GFAT (AT3G24090), putative glucosamine-fructose-6-phosphate aminotransferase: ChIP-seq (seedling)
- AT3G24150, uncharacterized protein: ChIP-seq (seedling)
- AT3G24240, Leucine-rich repeat receptor-like protein kinase family protein: ChIP-seq (seedling)
- AT3G24255, RNA-directed DNA polymerase (reverse transcriptase)-related family protein: ChIP-seq (seedling)
- CHR40 (AT3G24340), chromatin remodeling 40: ChIP-seq (seedling)
- TRM34 (AT3G24630), uncharacterized protein: ChIP-seq (seedling)
- AT3G24640, lyase: ChIP-seq (seedling)
- AT3G24820, BSD domain-containing protein: ChIP-seq (seedling)
- CDC45 (AT3G25100), cell division cycle 45: ChIP-seq (seedling)
- AT3G25160, ER lumen protein retaining receptor family protein: ChIP-seq (seedling)
- AT3G25510, disease resistance protein (TIR-NBS-LRR class) family protein: ChIP-seq (seedling)
- AT3G25573, uncharacterized protein: ChIP-seq (seedling)
- TEL1 (AT3G26120), terminal EAR1-like 1: ChIP-seq (seedling)
- AT3G26360, Ribosomal protein S21 family protein: ChIP-seq (seedling)
- TRM11 (AT3G26410), uncharacterized protein: ChIP-seq (seedling)
- AT3G26540, Tetratricopeptide repeat (TPR)-like superfamily protein: ChIP-seq (seedling)
- AT3G26550, Cysteine/Histidine-rich C1 domain family protein: ChIP-seq (seedling)
- AT3G26580, Tetratricopeptide repeat (TPR)-like superfamily protein: ChIP-seq (seedling)
- ERF1-3 (AT3G26618), eukaryotic release factor 1-3: ChIP-seq (seedling)
- AT3G26630, Tetratricopeptide repeat (TPR)-like superfamily protein: ChIP-seq (seedling)
- CCL (AT3G26740), CCR-like protein: ChIP-seq (seedling)
- AT3G27130: ChIP-seq (seedling)
- GHS1 (AT3G27160), Ribosomal protein S21 family protein: ChIP-seq (seedling)
- AT3G27220, Galactose oxidase/kelch repeat superfamily protein: ChIP-seq (seedling)
- PHB4 (AT3G27280), prohibitin 4: ChIP-seq (seedling)
- AT3G27415, uncharacterized protein: ChIP-seq (seedling)
- UKL5 (AT3G27440), uridine kinase-like 5: ChIP-seq (seedling)
- AT3G27473, Cysteine/Histidine-rich C1 domain family protein: ChIP-seq (seedling)
- AOX1C (AT3G27620), alternative oxidase 1C: ChIP-seq (seedling)
- LHCB2.3 (AT3G27690), photosystem II light harvesting complex protein 2.3: ChIP-seq (seedling)
- EMB3123 (AT3G27750), PPR containing protein: ChIP-seq (seedling)
- AT3G27865, ncRNA: ChIP-seq (seedling)
- AT3G27884, ncRNA: ChIP-seq (seedling)
- UVH3 (AT3G28030), 5'-3' exonuclease family protein: ChIP-seq (seedling)
- TBL22 (AT3G28150), TRICHOME BIREFRINGENCE-LIKE 22: ChIP-seq (seedling)
- CYP81D11 (AT3G28740), Cytochrome P450 superfamily protein: ChIP-seq (seedling)
- RLP43 (AT3G28890), receptor like protein 43: ChIP-seq (seedling)
- AT3G29330, zinc finger RNA-binding-like protein: ChIP-seq (seedling)
- AT3G29580, MATH domain/coiled-coil protein: ChIP-seq (seedling)
- ATMIN7 (AT3G43300), HOPM interactor 7: ChIP-seq (seedling)
- GSTU27 (AT3G43800), glutathione S-transferase tau 27: ChIP-seq (seedling)
- AT3G43850, uncharacterized protein: ChIP-seq (seedling)
- AT3G43980, Ribosomal protein S14p/S29e family protein: ChIP-seq (seedling)
- AT3G44050, P-loop containing nucleoside triphosphate hydrolases superfamily protein: ChIP-seq (seedling)
- AT3G44400, Disease resistance protein (TIR-NBS-LRR class) family: ChIP-seq (seedling)
- DPBF2 (AT3G44460), Basic-leucine zipper (bZIP) transcription factor family protein: ChIP-seq (seedling)
- AT3G44510, alpha/beta-Hydrolases superfamily protein: ChIP-seq (seedling)
- AT3G44590, 60S acidic ribosomal protein family: ChIP-seq (seedling)
- FAMT (AT3G44860), farnesoic acid carboxyl-O-methyltransferase: ChIP-seq (seedling)
- VPS24.2 (AT3G45000), SNF7 family protein: ChIP-seq (seedling)
- AT3G45020, Ribosomal L18p/L5e family protein: ChIP-seq (seedling)
- TCP16 (AT3G45150), TCP domain protein 16: ChIP-seq (seedling)
- AT3G45190, SIT4 phosphatase-associated family protein: ChIP-seq (seedling)
- AT3G45930, Histone superfamily protein: ChIP-seq (seedling)
- AT3G46210, Ribosomal protein S5 domain 2-like superfamily protein: ChIP-seq (seedling)
- ACT12 (AT3G46520), actin-12: ChIP-seq (seedling)
- AT3G46668, ncRNA: ChIP-seq (seedling)
- AT3G46700, UDP-Glycosyltransferase superfamily protein: ChIP-seq (seedling)
- TOC75-III (AT3G46740), translocon at the outer envelope membrane of chloroplasts 75-III: ChIP-seq (seedling)
- AT3G46750, low-temperature-induced protein: ChIP-seq (seedling)
- AT3G46770, AP2/B3-like transcriptional factor family protein: ChIP-seq (seedling)
- AT3G46960, RNA helicase, ATP-dependent, SK12/DOB1 protein: ChIP-seq (seedling)
- AT3G47020, F-box and associated interaction domains-containing protein: ChIP-seq (seedling)
- AT3G47090, Leucine-rich repeat protein kinase family protein: ChIP-seq (seedling)
- AT3G47250, transmembrane protein, putative (DUF247): ChIP-seq (seedling)
- ABCA4 (AT3G47750), ATP binding cassette subfamily A4: ChIP-seq (seedling)
- AT3G47890, Ubiquitin carboxyl-terminal hydrolase-related protein: ChIP-seq (seedling)
- AT3G48030, hypoxia-responsive family protein / zinc finger (C3HC4-type RING finger) family protein: ChIP-seq (seedling)
- ROP10 (AT3G48040), RHO-related protein from plants 10: ChIP-seq (seedling)
- APC8 (AT3G48150), anaphase-promoting complex subunit 8: ChIP-seq (seedling)
- MIR861 (AT3G48201), ncRNA: ChIP-seq (seedling)
- PIMT1 (AT3G48330), protein-l-isoaspartate methyltransferase 1: ChIP-seq (seedling)
- AT3G48400, Cysteine/Histidine-rich C1 domain family protein: ChIP-seq (seedling)
- EMB2423 (AT3G48470), embryo defective 2423: ChIP-seq (seedling)
- CSR1 (AT3G48560), chlorsulfuron/imidazolinone resistant 1: ChIP-seq (seedling)
- AT3G48660, transmembrane protein, putative (DUF 3339): ChIP-seq (seedling)
- AT3G48820, Glycosyltransferase family 29 (sialyltransferase) family protein: ChIP-seq (seedling)
- AT3G49060, U-box domain-containing protein kinase family protein: ChIP-seq (seedling)
- RID3 (AT3G49180), Transducin/WD40 repeat-like superfamily protein: ChIP-seq (seedling)
- AT3G49410, Transcription factor IIIC, subunit 5: ChIP-seq (seedling)
- AT3G49460, 60S acidic ribosomal-like protein: ChIP-seq (seedling)
- AT3G49510, F-box family protein: ChIP-seq (seedling)
- AT3G49520, F-box and associated interaction domains-containing protein: ChIP-seq (seedling)
- AT3G49550, uncharacterized protein: ChIP-seq (seedling)
- LSU3 (AT3G49570), response to low sulfur 3: ChIP-seq (seedling)
- WDR5a (AT3G49660), Transducin/WD40 repeat-like superfamily protein: ChIP-seq (seedling)
- AT3G49710, Pentatricopeptide repeat (PPR) superfamily protein: ChIP-seq (seedling)
- bZIP5 (AT3G49760), basic leucine-zipper 5: ChIP-seq (seedling)
- AT3G49930, C2H2 and C2HC zinc fingers superfamily protein: ChIP-seq (seedling)
- VFB2 (AT3G50080), VIER F-box protein 2: ChIP-seq (seedling)
- PEN3 (AT3G50110), PTEN 3: ChIP-seq (seedling)
- AT3G50190, transmembrane protein, putative (DUF247): ChIP-seq (seedling)
- AT3G50370, uncharacterized protein: ChIP-seq (seedling)
- OBP1 (AT3G50410), OBF binding protein 1: ChIP-seq (seedling)
- AT3G50590, Transducin/WD40 repeat-like superfamily protein: ChIP-seq (seedling)
- AT3G50682: ChIP-seq (seedling)
- AT3G50825, ncRNA: ChIP-seq (seedling)
- AT3G50940, P-loop containing nucleoside triphosphate hydrolases superfamily protein: ChIP-seq (seedling)
- STY1 (AT3G51060), Lateral root primordium (LRP) protein-like protein: ChIP-seq (seedling)
- AT3G51280, Tetratricopeptide repeat (TPR)-like superfamily protein: ChIP-seq (seedling)
- AT3G51320, Pentatricopeptide repeat (PPR) superfamily protein: ChIP-seq (seedling)
- TMT3 (AT3G51490), tonoplast monosaccharide transporter3: ChIP-seq (seedling)
- AT3G51650, stress response NST1-like protein: ChIP-seq (seedling)
- AT3G52320, F-box and associated interaction domains-containing protein: ChIP-seq (seedling)
- AT3G52630, Nucleic acid-binding, OB-fold-like protein: ChIP-seq (seedling)
- AT3G52670, miscRNA: ChIP-seq (seedling)
- AT3G52730, ubiquinol-cytochrome C reductase UQCRX/QCR9-like family protein: ChIP-seq (seedling)
- AT3G52760, Integral membrane Yip1 family protein: ChIP-seq (seedling)
- AT3G52960, Thioredoxin superfamily protein: ChIP-seq (seedling)
- AT3G53010, carbohydrate esterase, putative (DUF303): ChIP-seq (seedling)
- AT3G53040, late embryogenesis abundant protein, putative / LEA protein: ChIP-seq (seedling)
- VPS37-1 (AT3G53120), Modifier of rudimentary (Mod(r)) protein: ChIP-seq (seedling)
- LUT1 (AT3G53130), Cytochrome P450 superfamily protein: ChIP-seq (seedling)
- AT3G53380, Concanavalin A-like lectin protein kinase family protein: ChIP-seq (seedling)
- AT3G53430, Ribosomal protein L11 family protein: ChIP-seq (seedling)
- AT3G53440, Homeodomain-like superfamily protein: ChIP-seq (seedling)
- AT3G53740, Ribosomal protein L36e family protein: ChIP-seq (seedling)
- GCP4 (AT3G53760), GAMMA-TUBULIN COMPLEX PROTEIN 4: ChIP-seq (seedling)
- AT3G53860, INO80 complex subunit D-like protein: ChIP-seq (seedling)
- AT3G53870, Ribosomal protein S3 family protein: ChIP-seq (seedling)
- RGD3 (AT3G54280), ROOT GROWTH DEFECTIVE 3: ChIP-seq (seedling)
- FBL17 (AT3G54650), RNI-like superfamily protein: ChIP-seq (seedling)
- CDT1B (AT3G54710), CDT1-like protein B: ChIP-seq (seedling)
- MRH2 (AT3G54870), Armadillo/beta-catenin repeat family protein / kinesin motor family protein: ChIP-seq (seedling)
- CXIP1 (AT3G54900), CAX interacting protein 1: ChIP-seq (seedling)
- AT3G54910, RNI-like superfamily protein: ChIP-seq (seedling)
- SMZ (AT3G54990), Integrase-type DNA-binding superfamily protein: ChIP-seq (seedling)
- PGPS2 (AT3G55030), phosphatidylglycerolphosphate synthase 2: ChIP-seq (seedling)
- AT3G55060, CAP-gly domain linker: ChIP-seq (seedling)
- AT3G55070, LisH/CRA/RING-U-box domains-containing protein: ChIP-seq (seedling)
- TT5 (AT3G55120), Chalcone-flavanone isomerase family protein: ChIP-seq (seedling)
- AT3G55140, Pectin lyase-like superfamily protein: ChIP-seq (seedling)
- SAP130b (AT3G55220), Cleavage and polyadenylation specificity factor (CPSF) A subunit protein: ChIP-seq (seedling)
- AT3G55240, Plant protein 1589 of unknown function: ChIP-seq (seedling)
- HEXO1 (AT3G55260), beta-hexosaminidase 1: ChIP-seq (seedling)
- PPL1 (AT3G55330), PsbP-like protein 1: ChIP-seq (seedling)
- PAT2 (AT3G55480), protein affected trafficking 2: ChIP-seq (seedling)
- AT3G55490, GINS complex protein: ChIP-seq (seedling)
- ROPGEF6 (AT3G55660), ROP (rho of plants) guanine nucleotide exchange factor 6: ChIP-seq (seedling)
- AT3G55690, uncharacterized protein: ChIP-seq (seedling)
- AT3G55780, Glycosyl hydrolase superfamily protein: ChIP-seq (seedling)
- AT3G55900, F-box family protein: ChIP-seq (seedling)
- AT3G56020, Ribosomal protein L41 family: ChIP-seq (seedling)
- EIF3C (AT3G56150), eukaryotic translation initiation factor 3C: ChIP-seq (seedling)
- WRKY70 (AT3G56400), WRKY DNA-binding protein 70: ChIP-seq (seedling)
- AT3G56430, import inner membrane translocase subunit: ChIP-seq (seedling)
- BZIP49 (AT3G56660), basic region/leucine zipper motif protein 49: ChIP-seq (seedling)
- SIB1 (AT3G56710), sigma factor binding protein 1: ChIP-seq (seedling)
- AT3G56870, uncharacterized protein: ChIP-seq (seedling)
- AT3G56890, F-box associated ubiquitination effector family protein: ChIP-seq (seedling)
- EDA7 (AT3G56990), embryo sac development arrest 7: ChIP-seq (seedling)
- AT3G57010, Calcium-dependent phosphotriesterase superfamily protein: ChIP-seq (seedling)
- AT3G57020, Calcium-dependent phosphotriesterase superfamily protein: ChIP-seq (seedling)
- INO80 (AT3G57300), DNA helicase INO80-like protein: ChIP-seq (seedling)
- AT3G57350, Nucleoporin interacting component (Nup93/Nic96-like) family protein: ChIP-seq (seedling)
- AT3G57420, transmembrane protein, putative (DUF288): ChIP-seq (seedling)
- OTP84 (AT3G57430), Tetratricopeptide repeat (TPR)-like superfamily protein: ChIP-seq (seedling)
- AT3G57440, uncharacterized protein: ChIP-seq (seedling)
- AT3G57460, catalytic/ metal ion binding / metalloendopeptidase/ zinc ion binding protein: ChIP-seq (seedling)
- AT3G57490, Ribosomal protein S5 family protein: ChIP-seq (seedling)
- AT3G57590, F-box and associated interaction domains-containing protein: ChIP-seq (seedling)
- AT3G57720, Protein kinase superfamily protein: ChIP-seq (seedling)
- AT3G57730, Protein kinase superfamily protein: ChIP-seq (seedling)
- UVI4-LIKE (AT3G57860), UV-B-insensitive 4-like protein: ChIP-seq (seedling)
- AT3G57950, cotton fiber protein: ChIP-seq (seedling)
- AT3G58020, Chaperone DnaJ-domain superfamily protein: ChIP-seq (seedling)
- AT3G58180, ARM repeat superfamily protein: ChIP-seq (seedling)
- LBD29 (AT3G58190), lateral organ boundaries-domain 29: ChIP-seq (seedling)
- AT3G58193, ncRNA: ChIP-seq (seedling)
- AT3G58270, phospholipase-like protein (PEARLI 4) with TRAF-like domain protein: ChIP-seq (seedling)
- AT3G58450, Adenine nucleotide alpha hydrolases-like superfamily protein: ChIP-seq (seedling)
- AT3G58540, uncharacterized protein: ChIP-seq (seedling)
- AT3G58660, Ribosomal protein L1p/L10e family: ChIP-seq (seedling)
- AT3G58700, Ribosomal L5P family protein: ChIP-seq (seedling)
- AT3G58940, F-box/RNI-like superfamily protein: ChIP-seq (seedling)
- IPMI1 (AT3G58990), isopropylmalate isomerase 1: ChIP-seq (seedling)
- AT3G59120, Cysteine/Histidine-rich C1 domain family protein: ChIP-seq (seedling)
- AT3G59190, F-box/RNI-like superfamily protein: ChIP-seq (seedling)
- AT3G59290, ENTH/VHS family protein: ChIP-seq (seedling)
- AT3G59300, Pentatricopeptide repeat (PPR) superfamily protein: ChIP-seq (seedling)
- RBL13 (AT3G59520), RHOMBOID-like protein 13: ChIP-seq (seedling)
- SYN3 (AT3G59550), Rad21/Rec8-like family protein: ChIP-seq (seedling)
- AT3G59780, Rhodanese/Cell cycle control phosphatase superfamily protein: ChIP-seq (seedling)
- AT3G59840, allyl alcohol dehydrogenase-like protein: ChIP-seq (seedling)
- AT3G60060, NAD(P)-binding Rossmann-fold superfamily protein: ChIP-seq (seedling)
- AT3G60660, spindle/kinetochore-associated-like protein: ChIP-seq (seedling)
- AT3G61010, Ferritin/ribonucleotide reductase-like family protein: ChIP-seq (seedling)
- AT3G61090, Putative endonuclease or glycosyl hydrolase: ChIP-seq (seedling)
- AT3G61100, Putative endonuclease or glycosyl hydrolase: ChIP-seq (seedling)
- AT3G61198, ncRNA: ChIP-seq (seedling)
- AT3G61300, C2 calcium/lipid-binding plant phosphoribosyltransferase family protein: ChIP-seq (seedling)
- AT3G61340, F-box and associated interaction domains-containing protein: ChIP-seq (seedling)
- AT3G61520, Pentatricopeptide repeat (PPR) superfamily protein: ChIP-seq (seedling)
- TUBG1 (AT3G61650), gamma-tubulin: ChIP-seq (seedling)
- AT3G61723, PHD finger protein: ChIP-seq (seedling)
- AT3G61800, ENTH/VHS protein: ChIP-seq (seedling)
- AT3G61810, Glycosyl hydrolase family 17 protein: ChIP-seq (seedling)
- MIR166b (AT3G61897), ncRNA: ChIP-seq (seedling)
- AT3G62380, F-box/associated interaction domain protein: ChIP-seq (seedling)
- SAF1 (AT3G62440), F-box/RNI-like superfamily protein: ChIP-seq (seedling)
- AT3G62450, DNA mismatch repair protein: ChIP-seq (seedling)
- AT3G62850, zinc finger protein-like protein: ChIP-seq (seedling)
- APG3 (AT3G62910), Peptide chain release factor 1: ChIP-seq (seedling)
- AT3G63290, 2-oxoglutarate (2OG) and Fe(II)-dependent oxygenase superfamily protein: ChIP-seq (seedling)
- OTP86 (AT3G63370), Tetratricopeptide repeat (TPR)-like superfamily protein: ChIP-seq (seedling)
- BRCA2(IV) (AT4G00020), BREAST CANCER 2 like 2A: ChIP-seq (seedling)
- UNE10 (AT4G00050), basic helix-loop-helix (bHLH) DNA-binding superfamily protein: ChIP-seq (seedling)
- GPAT8 (AT4G00400), glycerol-3-phosphate acyltransferase 8: ChIP-seq (seedling)
- ULP1B (AT4G00690), UB-like protease 1B: ChIP-seq (seedling)
- APRR8 (AT4G00760), pseudo-response regulator 8: ChIP-seq (seedling)
- TRM9 (AT4G00770), RNA-binding (RRM/RBD/RNP motifs) family protein: ChIP-seq (seedling)
- GIF3 (AT4G00850), GRF1-interacting factor 3: ChIP-seq (seedling)
- AT4G00895, ATPase, F1 complex, OSCP/delta subunit protein: ChIP-seq (seedling)
- CRK41 (AT4G00970), cysteine-rich RLK (RECEPTOR-like protein kinase) 41: ChIP-seq (seedling)
- AT4G01040, Glycosyl hydrolase superfamily protein: ChIP-seq (seedling)
- AT4G01270, RING/U-box superfamily protein: ChIP-seq (seedling)
- TIP1;3 (AT4G01470), tonoplast intrinsic protein 1;3: ChIP-seq (seedling)
- AT4G01570, Tetratricopeptide repeat (TPR)-like superfamily protein: ChIP-seq (seedling)
- ABC1 (AT4G01660), ABC transporter 1: ChIP-seq (seedling)
- CRK (AT4G01710), ARP2/3 complex 16 kDa subunit (p16-Arc): ChIP-seq (seedling)
- AT4G01740, Cysteine/Histidine-rich C1 domain family protein: ChIP-seq (seedling)
- AT4G01870, tolB protein-like protein: ChIP-seq (seedling)
- AT4G02110, transcription coactivator: ChIP-seq (seedling)
- MOS6 (AT4G02150), ARM repeat superfamily protein: ChIP-seq (seedling)
- SYP42 (AT4G02195), syntaxin of plants 42: ChIP-seq (seedling)
- AT4G02200, Drought-responsive family protein: ChIP-seq (seedling)
- AGL51 (AT4G02235), AGAMOUS-like 51: ChIP-seq (seedling)
- AT4G02465, uncharacterized protein: ChIP-seq (seedling)
- WDR5b (AT4G02730), Transducin/WD40 repeat-like superfamily protein: ChIP-seq (seedling)
- AT4G02760, RNI-like superfamily protein: ChIP-seq (seedling)
- AT4G02930, GTP binding Elongation factor Tu family protein: ChIP-seq (seedling)
- ABP1 (AT4G02980), endoplasmic reticulum auxin binding protein 1: ChIP-seq (seedling)
- BSM (AT4G02990), Mitochondrial transcription termination factor family protein: ChIP-seq (seedling)
- AOP1 (AT4G03070), 2-oxoglutarate (2OG) and Fe(II)-dependent oxygenase superfamily protein: ChIP-seq (seedling)
- AT4G03100, Rho GTPase activating protein with PAK-box/P21-Rho-binding domain-containing protein: ChIP-seq (seedling)
- AT4G03175, Protein kinase superfamily protein: ChIP-seq (seedling)
- GRH1 (AT4G03190), GRR1-like protein 1: ChIP-seq (seedling)
- AT4G03298, uncharacterized protein: ChIP-seq (seedling)
- Tic20-IV (AT4G03320), translocon at the inner envelope membrane of chloroplasts 20-IV: ChIP-seq (seedling)
- AT4G03635, F-box/LRR protein: ChIP-seq (seedling)
- MEE51 (AT4G04040), Phosphofructokinase family protein: ChIP-seq (seedling)
- AT4G04200, Microsomal signal peptidase 25 kDa subunit (SPC25): ChIP-seq (seedling)
- RLP46 (AT4G04220), receptor like protein 46: ChIP-seq (seedling)
- AT4G04480, F-box protein with a domain protein: ChIP-seq (seedling)
- APR1 (AT4G04610), APS reductase 1: ChIP-seq (seedling)
- AT4G04670, Met-10+ like family protein / kelch repeat-containing protein: ChIP-seq (seedling)
- AT4G05040, ankyrin repeat family protein: ChIP-seq (seedling)
- MYB74 (AT4G05100), myb domain protein 74: ChIP-seq (seedling)
- FUR1 (AT4G05120), Major facilitator superfamily protein: ChIP-seq (seedling)
- ATK5 (AT4G05190), kinesin 5: ChIP-seq (seedling)
- EDA35 (AT4G05440), temperature sensing protein-like protein: ChIP-seq (seedling)
- AT4G08555, uncharacterized protein: ChIP-seq (seedling)
- AT4G08730, RNA-binding protein: ChIP-seq (seedling)
- AT4G08960, phosphotyrosyl phosphatase activator (PTPA) family protein: ChIP-seq (seedling)
- ISA3 (AT4G09020), isoamylase 3: ChIP-seq (seedling)
- AGP10 (AT4G09030), arabinogalactan protein 10: ChIP-seq (seedling)
- CINV2 (AT4G09510), cytosolic invertase 2: ChIP-seq (seedling)
- GASA3 (AT4G09600), GAST1 protein homolog 3: ChIP-seq (seedling)
- CTC1 (AT4G09680), conserved telomere maintenance component 1: ChIP-seq (seedling)
- AT4G09750, NAD(P)-binding Rossmann-fold superfamily protein: ChIP-seq (seedling)
- MES12 (AT4G09900), methyl esterase 12: ChIP-seq (seedling)
- AT4G10030, alpha/beta-Hydrolases superfamily protein: ChIP-seq (seedling)
- DET1 (AT4G10180), light-mediated development protein 1 / deetiolated1 (DET1): ChIP-seq (seedling)
- AT4G10270, Wound-responsive family protein: ChIP-seq (seedling)
- AT4G10370, Cysteine/Histidine-rich C1 domain family protein: ChIP-seq (seedling)
- AT4G10740, F-box and associated interaction domains-containing protein: ChIP-seq (seedling)
- AT4G10790, UBX domain-containing protein: ChIP-seq (seedling)
- AT4G10950, SGNH hydrolase-type esterase superfamily protein: ChIP-seq (seedling)
- AT4G10955, alpha/beta-Hydrolases superfamily protein: ChIP-seq (seedling)
- UGE5 (AT4G10960), UDP-D-glucose/UDP-D-galactose 4-epimerase 5: ChIP-seq (seedling)
- AT4G11000, Ankyrin repeat family protein: ChIP-seq (seedling)
- RDR2 (AT4G11130), RNA-dependent RNA polymerase 2: ChIP-seq (seedling)
- AT4G11160, Translation initiation factor 2, small GTP-binding protein: ChIP-seq (seedling)
- ACS6 (AT4G11280), 1-aminocyclopropane-1-carboxylic acid (acc) synthase 6: ChIP-seq (seedling)
- AT4G11350, transferring glycosyl group transferase (DUF604): ChIP-seq (seedling)
- AT4G11550, Cysteine/Histidine-rich C1 domain family protein: ChIP-seq (seedling)
- SAY1 (AT4G11740), Ubiquitin-like superfamily protein: ChIP-seq (seedling)
- AT4G11910, STAY-GREEN-like protein: ChIP-seq (seedling)
- WRKY19 (AT4G12020), protein kinase family protein: ChIP-seq (seedling)
- GAE5 (AT4G12250), UDP-D-glucuronate 4-epimerase 5: ChIP-seq (seedling)
- CYP706A5 (AT4G12310), cytochrome P450, family 706, subfamily A, polypeptide 5: ChIP-seq (seedling)
- AT4G12530, Bifunctional inhibitor/lipid-transfer protein/seed storage 2S albumin superfamily protein: ChIP-seq (seedling)
- ORC1B (AT4G12620), origin of replication complex 1B: ChIP-seq (seedling)
- AT4G12650, Endomembrane protein 70 protein family: ChIP-seq (seedling)
- AT4G12680, uncharacterized protein: ChIP-seq (seedling)
- AT4G12735, uncharacterized protein: ChIP-seq (seedling)
- AT4G12740, HhH-GPD base excision DNA repair family protein: ChIP-seq (seedling)
- AT4G12830, alpha/beta-Hydrolases superfamily protein: ChIP-seq (seedling)
- ENODL19 (AT4G12880), early nodulin-like protein 19: ChIP-seq (seedling)
- LRX3 (AT4G13340), Leucine-rich repeat (LRR) family protein: ChIP-seq (seedling)
- AT4G13500, uncharacterized protein: ChIP-seq (seedling)
- AMT1;1 (AT4G13510), ammonium transporter 1;1: ChIP-seq (seedling)
- AT4G13790, SAUR-like auxin-responsive protein family: ChIP-seq (seedling)
- AT4G13990, Exostosin family protein: ChIP-seq (seedling)
- AT4G14190, Pentatricopeptide repeat (PPR) superfamily protein: ChIP-seq (seedling)
- AT4G14330, P-loop containing nucleoside triphosphate hydrolases superfamily protein: ChIP-seq (seedling)
- CFM3B (AT4G14510), CRM family member 3B: ChIP-seq (seedling)
- AT4G14695, Uncharacterized protein family (UPF0041): ChIP-seq (seedling)
- AT4G14730, Bax inhibitor-1 family protein: ChIP-seq (seedling)
- AT4G14740, auxin canalization protein (DUF828): ChIP-seq (seedling)
- AT4G14805, Bifunctional inhibitor/lipid-transfer protein/seed storage 2S albumin superfamily protein: ChIP-seq (seedling)
- AO1 (AT4G14940), amine oxidase 1: ChIP-seq (seedling)
- AT4G15020, hAT transposon superfamily: ChIP-seq (seedling)
- AT4G15030, folate-sensitive fragile site protein: ChIP-seq (seedling)
- AT4G15240, glycosyltransferase (DUF604): ChIP-seq (seedling)
- SNOR37-2 (AT4G15258), ncRNA: ChIP-seq (seedling)
- CYP702A6 (AT4G15396), cytochrome P450, family 702, subfamily A, polypeptide 6: ChIP-seq (seedling)
- PUX5 (AT4G15410), serine/threonine protein phosphatase 2A 55 kDa regulatory subunit B prime gamma: ChIP-seq (seedling)
- RTL1 (AT4G15417), RNAse THREE-like protein 1: ChIP-seq (seedling)
- UGT84A1 (AT4G15480), UDP-Glycosyltransferase superfamily protein: ChIP-seq (seedling)
- AT4G15730, CW-type Zinc Finger: ChIP-seq (seedling)
- AT4G15830, ARM repeat superfamily protein: ChIP-seq (seedling)
- AT4G15840, BTB/POZ domain-containing protein: ChIP-seq (seedling)
- AT4G16050, Aminotransferase-like, plant mobile domain family protein: ChIP-seq (seedling)
- SVR7 (AT4G16390), pentatricopeptide (PPR) repeat-containing protein: ChIP-seq (seedling)
- AT4G16444, tail-anchored protein insertion receptor WRB-like protein: ChIP-seq (seedling)
- AT4G16560, HSP20-like chaperone: ChIP-seq (seedling)
- AT4G16680, P-loop containing nucleoside triphosphate hydrolases superfamily protein: ChIP-seq (seedling)
- PSD1 (AT4G16700), phosphatidylserine decarboxylase 1: ChIP-seq (seedling)
- AT4G16710, glycosyltransferase family protein 28: ChIP-seq (seedling)
- AT4G16900, Disease resistance protein (TIR-NBS-LRR class) family: ChIP-seq (seedling)
- AT4G17200, F-box and associated interaction domains-containing protein: ChIP-seq (seedling)
- UCH3 (AT4G17510), ubiquitin C-terminal hydrolase 3: ChIP-seq (seedling)
- AT4G17580, Bax inhibitor-1 family protein: ChIP-seq (seedling)
- AT4G17700, uncharacterized protein: ChIP-seq (seedling)
- TRANS11 (AT4G18270), translocase 11: ChIP-seq (seedling)
- AT4G18460, D-Tyr-tRNA(Tyr) deacylase family protein: ChIP-seq (seedling)
- AT4G18465, RNA helicase family protein: ChIP-seq (seedling)
- AT4G18490, uncharacterized protein: ChIP-seq (seedling)
- DOT4 (AT4G18750), Pentatricopeptide repeat (PPR) superfamily protein: ChIP-seq (seedling)
- AT4G18920, histone acetyltransferase (DUF1264): ChIP-seq (seedling)
- AT4G19010, AMP-dependent synthetase and ligase family protein: ChIP-seq (seedling)
- CMT2 (AT4G19020), chromomethylase 2: ChIP-seq (seedling)
- AT4G19045, Mob1/phocein family protein: ChIP-seq (seedling)
- ERD3 (AT4G19120), S-adenosyl-L-methionine-dependent methyltransferases superfamily protein: ChIP-seq (seedling)
- AT4G19180, GDA1/CD39 nucleoside phosphatase family protein: ChIP-seq (seedling)
- CYCT1;2 (AT4G19560), Cyclin family protein: ChIP-seq (seedling)
- AT4G19620, uncharacterized protein: ChIP-seq (seedling)
- AT4G19985, Acyl-CoA N-acyltransferases (NAT) superfamily protein: ChIP-seq (seedling)
- AAH (AT4G20070), allantoate amidohydrolase: ChIP-seq (seedling)
- AT4G20362, ncRNA: ChIP-seq (seedling)
- AT4G20690, uncharacterized protein: ChIP-seq (seedling)
- AT4G20700, RNA-binding; reverse transcriptase, putative (DUF1204): ChIP-seq (seedling)
- AT4G20720, dentin sialophosphoprotein-like protein: ChIP-seq (seedling)
- AT4G20860, FAD-binding Berberine family protein: ChIP-seq (seedling)
- HEN1 (AT4G20910), double-stranded RNA binding protein-related / DsRBD protein-like protein: ChIP-seq (seedling)
- AT4G21020, Late embryogenesis abundant protein (LEA) family protein: ChIP-seq (seedling)
- AT4G21105, cytochrome-c oxidase/ electron carrier: ChIP-seq (seedling)
- AT4G21140, copper ion-binding protein: ChIP-seq (seedling)
- AT4G21300, Tetratricopeptide repeat (TPR)-like superfamily protein: ChIP-seq (seedling)
- AT4G21310, transmembrane protein, putative (DUF1218): ChIP-seq (seedling)
- PUB8 (AT4G21350), plant U-box 8: ChIP-seq (seedling)
- B160 (AT4G21430), protein B160: ChIP-seq (seedling)
- MIR169g (AT4G21595), ncRNA: ChIP-seq (seedling)
- AT4G21660, proline-rich spliceosome-associated (PSP) family protein: ChIP-seq (seedling)
- MSRB9 (AT4G21850), methionine sulfoxide reductase B9: ChIP-seq (seedling)
- AT4G22060, F-box protein (DUF295): ChIP-seq (seedling)
- AT4G22280, F-box/RNI-like superfamily protein: ChIP-seq (seedling)
- AT4G22305, alpha/beta-Hydrolases superfamily protein: ChIP-seq (seedling)
- AT4G22530, S-adenosyl-L-methionine-dependent methyltransferases superfamily protein: ChIP-seq (seedling)
- LPPbeta (AT4G22550), Phosphatidic acid phosphatase (PAP2) family protein: ChIP-seq (seedling)
- INP1 (AT4G22600), transcription factor: ChIP-seq (seedling)
- CYP706A1 (AT4G22690), cytochrome P450, family 706, subfamily A, polypeptide 1: ChIP-seq (seedling)
- AT4G23493, uncharacterized protein: ChIP-seq (seedling)
- WRKY53 (AT4G23810), WRKY family transcription factor: ChIP-seq (seedling)
- AT4G23840, Leucine-rich repeat (LRR) family protein: ChIP-seq (seedling)
- AT4G23930, Late embryogenesis abundant (LEA) hydroxyproline-rich glycoprotein family: ChIP-seq (seedling)
- FtsHi1 (AT4G23940), FtsH extracellular protease family: ChIP-seq (seedling)
- GH9A3 (AT4G24260), glycosyl hydrolase 9A3: ChIP-seq (seedling)
- AT4G24275, uncharacterized protein: ChIP-seq (seedling)
- AT4G24610, pesticidal crystal cry8Ba protein: ChIP-seq (seedling)
- MOS1 (AT4G24680), modifier of snc1: ChIP-seq (seedling)
- AT4G24840, oligomeric golgi complex subunit-like protein: ChIP-seq (seedling)
- AMY1 (AT4G25000), alpha-amylase-like protein: ChIP-seq (seedling)
- AT4G25070, caldesmon-like protein: ChIP-seq (seedling)
- AT4G25290, DNA photolyase: ChIP-seq (seedling)
- MSH3 (AT4G25540), homolog of DNA mismatch repair protein MSH3: ChIP-seq (seedling)
- AT4G25719, ncRNA: ChIP-seq (seedling)
- XTH14 (AT4G25820), xyloglucan endotransglucosylase/hydrolase 14: ChIP-seq (seedling)
- AT4G25890, 60S acidic ribosomal protein family: ChIP-seq (seedling)
- AT4G26010, Peroxidase superfamily protein: ChIP-seq (seedling)
- BGAL12 (AT4G26140), beta-galactosidase 12: ChIP-seq (seedling)
- AT4G26190, Haloacid dehalogenase-like hydrolase (HAD) superfamily protein: ChIP-seq (seedling)
- AT4G26225, tRNA-Pro: ChIP-seq (seedling)
- AT4G26255, ncRNA: ChIP-seq (seedling)
- AT4G26280, P-loop containing nucleoside triphosphate hydrolases superfamily protein: ChIP-seq (seedling)
- AT4G26480, RNA-binding KH domain-containing protein: ChIP-seq (seedling)
- AT4G26490, Late embryogenesis abundant (LEA) hydroxyproline-rich glycoprotein family: ChIP-seq (seedling)
- AT4G26660, kinesin-like protein: ChIP-seq (seedling)
- AT4G26730, S-adenosyl-L-methionine-dependent methyltransferases superfamily protein: ChIP-seq (seedling)
- ATS1 (AT4G26740), peroxygenase 1: ChIP-seq (seedling)
- AT4G26990, polyadenylate-binding protein interacting protein: ChIP-seq (seedling)
- AT4G27390, uncharacterized protein: ChIP-seq (seedling)
- CIP7 (AT4G27430), COP1-interacting protein 7: ChIP-seq (seedling)
- AT4G27654, uncharacterized protein: ChIP-seq (seedling)
- AT4G27680, P-loop containing nucleoside triphosphate hydrolases superfamily protein: ChIP-seq (seedling)
- AT4G28070, AFG1-like ATPase family protein: ChIP-seq (seedling)
- AT4G28180, uncharacterized protein: ChIP-seq (seedling)
- EMB1923 (AT4G28210), embryo defective 1923: ChIP-seq (seedling)
- NDB1 (AT4G28220), NAD(P)H dehydrogenase B1: ChIP-seq (seedling)
- PHB1 (AT4G28510), prohibitin 1: ChIP-seq (seedling)
- ABCB24 (AT4G28620), ABC transporter of the mitochondrion 2: ChIP-seq (seedling)
- AT4G28990, RNA-binding protein-like protein: ChIP-seq (seedling)
- VPS15 (AT4G29380), protein kinase family protein / WD-40 repeat family protein: ChIP-seq (seedling)
- AT4G29400, oxidoreductase/transition metal ion-binding protein (DUF3531): ChIP-seq (seedling)
- rps15ae (AT4G29430), ribosomal protein S15A E: ChIP-seq (seedling)
- AT4G29570, Cytidine/deoxycytidylate deaminase family protein: ChIP-seq (seedling)
- VIP3 (AT4G29830), Transducin/WD40 repeat-like superfamily protein: ChIP-seq (seedling)
- MTO2 (AT4G29840), Pyridoxal-5'-phosphate-dependent enzyme family protein: ChIP-seq (seedling)
- EMB2757 (AT4G29860), Transducin/WD40 repeat-like superfamily protein: ChIP-seq (seedling)
- ORC5 (AT4G29910), origin recognition complex protein 5: ChIP-seq (seedling)
- AT4G30090, golgin family A protein: ChIP-seq (seedling)
- BRS1 (AT4G30610), alpha/beta-Hydrolases superfamily protein: ChIP-seq (seedling)
- SDG4 (AT4G30860), SET domain group 4: ChIP-seq (seedling)
- AT4G31010, RNA-binding CRS1 / YhbY (CRM) domain-containing protein: ChIP-seq (seedling)
- SKB1 (AT4G31120), SHK1 binding protein 1: ChIP-seq (seedling)
- DCAF1 (AT4G31160), DDB1-CUL4 associated factor 1: ChIP-seq (seedling)
- AT4G31210, DNA topoisomerase, type IA, core: ChIP-seq (seedling)
- AT4G31330, transmembrane protein, putative (Protein of unknown function, DUF599): ChIP-seq (seedling)
- AT4G31490, Coatomer, beta subunit: ChIP-seq (seedling)
- REM1 (AT4G31610), Transcriptional factor B3 family protein: ChIP-seq (seedling)
- AT4G31615, Transcriptional factor B3 family protein: ChIP-seq (seedling)
- AT4G31740, Sec1/munc18-like (SM) proteins superfamily: ChIP-seq (seedling)
- AT4G31930, Mitochondrial glycoprotein family protein: ChIP-seq (seedling)
- AT4G31985, Ribosomal protein L39 family protein: ChIP-seq (seedling)
- AT4G32230, uncharacterized protein: ChIP-seq (seedling)
- AT4G32900, Peptidyl-tRNA hydrolase II (PTH2) family protein: ChIP-seq (seedling)
- AT4G32910, nuclear pore complex Nup85-like protein: ChIP-seq (seedling)
- ATH1 (AT4G32980), homeobox protein ATH1: ChIP-seq (seedling)
- AT4G33355, Bifunctional inhibitor/lipid-transfer protein/seed storage 2S albumin superfamily protein: ChIP-seq (seedling)
- AT4G33620, Cysteine proteinases superfamily protein: ChIP-seq (seedling)
- AGD2 (AT4G33680), Pyridoxal phosphate (PLP)-dependent transferases superfamily protein: ChIP-seq (seedling)
- AT4G33770, Inositol 1,3,4-trisphosphate 5/6-kinase family protein: ChIP-seq (seedling)
- AT4G33840, Glycosyl hydrolase family 10 protein: ChIP-seq (seedling)
- DJ1C (AT4G34020), Class I glutamine amidotransferase-like superfamily protein: ChIP-seq (seedling)
- CER9 (AT4G34100), RING/U-box superfamily protein: ChIP-seq (seedling)
- EDA9 (AT4G34200), D-3-phosphoglycerate dehydrogenase: ChIP-seq (seedling)
- SK11 (AT4G34210), SKP1-like 11: ChIP-seq (seedling)
- AT4G34320, transmembrane protein, putative (DUF677): ChIP-seq (seedling)
- RRTF1 (AT4G34410), redox responsive transcription factor 1: ChIP-seq (seedling)
- SQS2 (AT4G34650), squalene synthase 2: ChIP-seq (seedling)
- CIB22 (AT4G34700), LYR family of Fe/S cluster biogenesis protein: ChIP-seq (seedling)
- AT4G34840, Phosphorylase superfamily protein: ChIP-seq (seedling)
- AT4G35295, homoserine kinase, putative / HSK: ChIP-seq (seedling)
- AT4G35380, SEC7-like guanine nucleotide exchange family protein: ChIP-seq (seedling)
- AT4G35410, Clathrin adaptor complex small chain family protein: ChIP-seq (seedling)
- AT4G35610, zinc finger (C2H2 type) family protein: ChIP-seq (seedling)
- DAZ3 (AT4G35700), zinc finger (C2H2 type) family protein: ChIP-seq (seedling)
- AT4G35730, Regulator of Vps4 activity in the MVB pathway protein: ChIP-seq (seedling)
- AT4G35820, 2-oxoglutarate (2OG) and Fe(II)-dependent oxygenase superfamily protein: ChIP-seq (seedling)
- AT4G35905, Trm112p-like protein: ChIP-seq (seedling)
- AT4G35980, uncharacterized protein: ChIP-seq (seedling)
- AT4G35985, Senescence/dehydration-associated protein-like protein: ChIP-seq (seedling)
- AT4G35987, S-adenosyl-L-methionine-dependent methyltransferases superfamily protein: ChIP-seq (seedling)
- bHLH11 (AT4G36060), basic helix-loop-helix (bHLH) DNA-binding superfamily protein: ChIP-seq (seedling)
- AT4G36130, Ribosomal protein L2 family: ChIP-seq (seedling)
- NAC076 (AT4G36160), NAC domain containing protein 76: ChIP-seq (seedling)
- CRT1 (AT4G36290), compromized recognition of TCV 1: ChIP-seq (seedling)
- AT4G36420, Ribosomal protein L12 family protein: ChIP-seq (seedling)
- AT4G36580, AAA-type ATPase family protein: ChIP-seq (seedling)
- HB40 (AT4G36740), homeobox protein 40: ChIP-seq (seedling)
- AT4G36820, calcium uniporter (DUF607): ChIP-seq (seedling)
- AT4G37110, Zinc-finger domain of monoamine-oxidase A repressor R1: ChIP-seq (seedling)
- CYCB1;1 (AT4G37490), CYCLIN B1;1: ChIP-seq (seedling)
- CYCD5;1 (AT4G37630), cyclin d5;1: ChIP-seq (seedling)
- AT4G37710, VQ motif-containing protein: ChIP-seq (seedling)
- AT4G38010, Pentatricopeptide repeat (PPR-like) superfamily protein: ChIP-seq (seedling)
- AT4G38552, ncRNA: ChIP-seq (seedling)
- AT4G38780, pre-mRNA-processing-splicing factor-like protein: ChIP-seq (seedling)
- VHA-C3 (AT4G38920), vacuolar-type H[+]-ATPase C3: ChIP-seq (seedling)
- BZS1 (AT4G39070), B-box zinc finger family protein: ChIP-seq (seedling)
- AT4G39380, TSL-kinase interacting-like protein: ChIP-seq (seedling)
- WRKY13 (AT4G39410), WRKY DNA-binding protein 13: ChIP-seq (seedling)
- AT4G39550, Galactose oxidase/kelch repeat superfamily protein: ChIP-seq (seedling)
- AT4G39590, Galactose oxidase/kelch repeat superfamily protein: ChIP-seq (seedling)
- AT4G39600, Galactose oxidase/kelch repeat superfamily protein: ChIP-seq (seedling)
